Tyrosine aminotransferase (gene TAT, UniProt Q58CZ9, BMDBP00859)

Organism: Bos taurus
Type: enzyme
EC: 2.6.1.5
General function: Amino acid transport and metabolism
Specific function: Transaminase involved in tyrosine breakdown. Converts tyrosine to p-hydroxyphenylpyruvate. Can catalyze the reverse reaction, using glutamic acid, with 2-oxoglutarate as cosubstrate (in vitro). Has much lower affinity and transaminase activity for phenylalanine (By similarity).

Reactions
L-Phenylalanine + Oxoglutaric acid <=> Phenylpyruvic acid + L-Glutamic acid
L-Tyrosine + Oxoglutaric acid <=> 4-Hydroxyphenylpyruvic acid + L-Glutamic acid

Associated metabolites
L-Glutamic acid; L-Tyrosine; Oxoglutaric acid; 4-Hydroxyphenylpyruvic acid; Pyridoxal 5'-phosphate

Pathways
Acetoacetate and fumarate from L-phenylalanine: step 2/6; Amino-acid degradation; L-phenylalanine degradation; Phenylalanine and Tyrosine Metabolism (SMP0087218); Tyrosine Metabolism (SMP0087235)